Organism: Helicobacter pylori
Category: Metabolite Pathway / Drug Action

## Description
Clavulanic acid is a beta lactamase inhibitor used to enhance the effectiveness of beta lactam antibiotics. Clavulanic acid is a beta-lactamase inhibitor that is frequently combined with Amoxicillin or Ticarcillin to fight antibiotic resistance by preventing their degradation by beta-lactamase enzymes, broadening their spectrum of susceptible bacterial infections. Clavulanic acid contains a beta-lactam ring in its structure that binds in an irreversible fashion to beta-lactamases, preventing them from inactivating certain beta-lactam antibiotics, with efficacy in treating susceptible gram-positive and gram-negative infections. Clavulanic acid, when administered with amoxicillin, can cause some mild gastrointestinal adverse effects. These include vomiting, nausea, loose stools, and discomfort. Antibiotic-associated diarrhea due to amoxicillin-clavulanic acid treatment is the most common adverse effect. There is a higher incidence of diarrhea when clavulanic acid is added to amoxicillin compared to amoxicillin alone.

## Compounds and other labels in the diagram
Amoxicillin; Clavulanate; Clavulanic acid; D-Alanine; D-Aspartic acid; Penicillin; Peptide

## References
PMID 33125081, PMID 29489203, PMID 31424857

Pathway: Clavulanic acid Action Pathway (SMP0125241, PW126784)